SCOC (short coiled-coil protein)
Signalling relations curated in SPIKE. Organism: Homo sapiens.

- Interacts with: SIX3 [PMID 12204251]